Pathway figure: Predicted molecular signaling guiding photoreceptor cell migration following transplantation into damaged retina
Paper: Predicted molecular signaling guiding photoreceptor cell migration following transplantation into damaged retina. Uchenna John Unachukwu, et al. Sci Rep. 2016;6:22392. PMC4776098, Figure 1
Text mining of the figure suggests these Homo sapiens genes: PDGFRA, MIF, VEGFA, VAV3, CD4, TSHR, FLT4, CCR3, CDH2, EGFR, CXCR4, TYRO3, SNCA, RET, AKAP12, PAK2, RPSA, DCTN2, TGM2, TRIO, PLCB2, MYH9, HSP90AB1, GRB2, RGS16, PPIC, FSCN1, ALDOA, MAP2K2, DAB1, RAC2, CHUK, SRC, VIM, DDX3X, MAPK1, JAK2, PRKCA, NOS3, SGPL1, PRKCD, PAK3, PLCG1, PAK1, FASN, BRAF, PRDX2, RAF1, RPS6KA3, TAGLN2, PRKD1, PTGDS, MYH10, MAP2K1, STAT1, HIF1A, PRKCZ, TP53, HSPD1, ABL1, SMAD7, HDAC6, MTOR, ETS1, PIK3CA, LASP1, PAX6, RUNX2, MYB, OTX1, AKT1, KHDRBS1, RORC, NPM1, CDK1, MYC, STAT3, FOXO3, MCM3, VHL, CRYAB, CFL1, MCM2, NR3C2, ID1, ID3, CBLB, FOXO1, HNRNPA2B1, ZEB1, EZH2, EOMES, MTA1, CTNNB1, PTN, CXCL12, KDR, GRIN1, PTPRZ1, PRDX1, STAT2, ITCH

Caption: Downstream network diagrams generated by pairing ligands from light damaged NSR and RPE to PPC cell surface receptors listed in . (a) custom network pathway for NSR/rod PPC, (b) RPE/rod PPC, (c) NSR/cone PPC and (d) RPE/cone PPC. Signaling molecules are compartmentalized into extracellular (ligands), plasma membrane (receptors), cytoplasmic and nuclear. Each lines connecting edge (arrow or bar) describes native interactions and line colors represent predictions, activation (orange line), inhibition (blue line) based on interacting gene expression states, up-regulated (red) or down-regulated (green). An inconsistent finding (yellow line) indicates a difference in expression level of the downstream molecule between our dataset and the IPA database relative to the expression level of the upstream gene. Canonical migratory network hubs in rod PPCs include STAT3 and TP53, comparable hubs in cone PPCs are STAT2 and ITCH.
